Anion Channel-forming Bestrophin (Bestrophin)
Organism: Homo sapiens
Source: TCDB, family

Members (4):
- BEST1, BEST2, BEST3, BEST4